Reaction: NAD+ + 5,6,7,8-Tetrahydrofolate <-> NADH + H+ + Dihydrofolate (SABIO-RK)

Escherichia coli: dihydrofolate reductase (EC 1.5.1.3). Source: Functionally accepted insertions of proteins within protein domains (PMID 10747943).
  - Dihydrofolate + H+ + NADH => 5,6,7,8-Tetrahydrofolate + NAD+; recombinant; 22 °C; kcat 8.6 s^-1
  - H+ + Dihydrofolate + NADH => 5,6,7,8-Tetrahydrofolate + NAD+; kcat 3.9 s^-1
  - Dihydrofolate + NADH + H+ => 5,6,7,8-Tetrahydrofolate + NAD+; kcat 5.4 s^-1
  - Dihydrofolate + NADH + H+ => 5,6,7,8-Tetrahydrofolate + NAD+; kcat 4.8 s^-1
Homo sapiens: dihydrofolate reductase (EC 1.5.1.3), DHFR (P00374). Source: Role of lysine-54 in determining cofactor specificity and binding in human dihydrofolate reductase (PMID 2124504).
  - NADH + Dihydrofolate + H+ => NAD+ + 5,6,7,8-Tetrahydrofolate; Km(NADH) 7.1e-05 M, kcat 2 s^-1, kcat/Km(NADH) 2.8e+04 M^-1 s^-1
  - NADH + Dihydrofolate + H+ => 5,6,7,8-Tetrahydrofolate + NAD+; recombinant; pH 7.5, 22 °C; Km(NADH) 1.8e-05 M, kcat 1.2 s^-1, kcat/Km(NADH) 6.7e+04 M^-1 s^-1
Mus musculus: dihydrofolate reductase (EC 1.5.1.3).
  - Dihydrofolate + NADH + H+ => 5,6,7,8-Tetrahydrofolate + NAD+; recombinant; pH 5; Km(Dihydrofolate) 1.2e-06 M, Km(NADH) 0.00031 M
  - H+ + Dihydrofolate + NADH => NAD+ + 5,6,7,8-Tetrahydrofolate; recombinant; pH 7; Km(Dihydrofolate) 1.2e-06 M, Km(NADH) 0.00031 M
  - Dihydrofolate + NADH + H+ => NAD+ + 5,6,7,8-Tetrahydrofolate; recombinant; pH 7; Km(NADH) 8e-05 M, Km(Dihydrofolate) 1.2e-06 M
  - NADH + Dihydrofolate + H+ => NAD+ + 5,6,7,8-Tetrahydrofolate; recombinant; pH 5; Km(Dihydrofolate) 1.2e-06 M, Km(NADH) 6e-05 M
unknown prokaryotic organism: dihydrofolate reductase (EC 1.5.1.3). Source: Defining the binding site of homotetrameric R67 dihydrofolate reductase and correlating binding enthalpy with catalysis (PMID 15182183).
  - H+ + Dihydrofolate + NADH => 5,6,7,8-Tetrahydrofolate + NAD+; rate law Nonlinear bisubstrate Michaelis-Menten (modified); recombinant; pH 7, 30 °C; Km(Dihydrofolate) 2.5e-05 ± 3e-06 M, Km(NADH) 1.1e-05 ± 6e-06 M, Kd(Dihydrofolate) 4e-05 ± 1.3e-06 M, kcat 0.093 ± 0.01 s^-1, concentration(NADH) 8e-06 to 0.0002 M, concentration(Dihydrofolate) 3e-06 to 4.5e-05 M, Kd(NADH) 0.00018 ± 1.2e-05 M, Kd(NADH) 2.1e-05 ± 9e-07 M